MNXR105258: Exo-xylosidase

Reaction: 4 D-xylose = Xylotetraose + 3 H2O
Not balanced or not checked.
Compounds:
- D-xylose (MNXM169454; chebi:53455), C5H10O5, charge 0, SMILES OC1OC[C@@H](O)[C@H](O)[C@H]1O
- Xylotetraose (MNXM741119; biggM:xyl4)
- H2O (WATER; mnx:WATER), H2O, charge 0, SMILES [H]O[H]

The same reaction in each source database:
- BiGG XYLOS1 (Exo-xylosidase): 4 D-Xylose = 3 H2O H2O + Xylotetraose
